Gene set: LEAF_MIDVEIN
Species: Arabidopsis thaliana
Database: PlantGSEA
Description: PO:0020139 leaf midvein
Collection: other

Genes (17):
- AT1G11370 (Pectin lyase-like superfamily protein)
- AT1G77655 (uncharacterized protein)
- AT2G03130 (Ribosomal protein L12/ ATP-dependent Clp protease adaptor protein ClpS family protein)
- AT2G17940 (WEB family protein (DUF827))
- AT2G42480 (MATH domain/coiled-coil protein)
- AT4G30830 (myosin-like protein (Protein of unknown function, DUF593))
- AT5G11080 (Ubiquitin-like superfamily protein)
- CHAL (allergen-like protein)
- EXPA10 (expansin A10)
- FBD1 (FBD-associated F-box protein)
- GA3OX3 (gibberellin 3-oxidase 3)
- GATA23 (GATA transcription factor 23)
- MKK7 (MAP kinase kinase 7)
- NST1 (NAC (No Apical Meristem) domain transcriptional regulator superfamily protein)
- SHP1 (K-box region and MADS-box transcription factor family protein)
- SPX4 (SPX domain-containing protein 4)
- SYP72 (syntaxin of plants 72)
